# ins-8
Organism: Caenorhabditis elegans

Receptors in cell-cell communication lists:
- daf-2 (Insulin-like receptor): listed by Armingol 2022; Insulin signaling; secreted; ILP to IGFR; literature supported